Pathway figure: Engineering a homoxylitol pathway with an anaerobically active pyruvate dehydrogenase and TCA cycle
Paper: Engineering a synthetic anaerobic respiration for reduction of xylose to xylitol using NADH output of glucose catabolism by Escherichia coli AI21. Andrew Iverson, et al. BMC Syst Biol. 2016;10:31. PMC4833968, F1
Possible Homo sapiens genes, matched automatically to the figure's text: PDHB, PDHA2, PDHA1, DLD, PDHX, CPSF4, DLAT, XYLB

Caption: Engineering a homoxylitol pathway with an anaerobically active pyruvate dehydrogenase and TCA cycle. a NADH output of aerobic glucose catabolism; b Replacing the promoter of the sdhCDAB-sucABCD operon with an anaerobically functional promoter pflBp6; c Homoxylitol pathway with anaerobically active pyruvate dehydrogenase and TCA cycle but without active pentose phosphate pathway. Symbols: the dashed line in a indicates the step is not active under anaerobic condition; the prohibition sign in c indicates the step was blocked by deletion of the gene; ArcA, aerobic regulator binding box; FNR, anaerobic regulator binding box; pflBp6, a promoter of pflB (pyruvate formate-lyase). Genes and abbreviations: PDH, pyruvate dehydrogenase complex; TCA, tricarboxylic acid cycle; sdhCDAB-sucABCD operon, an eight gene operon that encodes for three enzymes: succinate dehydrogenase (sdhCDAB), the α-ketoglutarate dehydrogenase complex (sucAB), and succinyl-CoA synthetase (sucCD); xylA, xylose isomerase gene; xylB, xylulose kinase gene
